Curated chemical-gene interactions, Comparative Toxicogenomics Database
Organism: Homo sapiens

The compound results in increased phosphorylation of protein:
- H2AX (PMID 21710981)

Effects on cell and tissue processes:
- the compound results in decreased cell population proliferation, in HCT116 Cells (PMID 21710981)
- the compound results in decreased cell population proliferation, in MCF-7 Cells (PMID 21710981)
- the compound results in decreased cell population proliferation, in Lung, Cell Line, Tumor (PMID 21710981)
- the compound results in decreased cell population proliferation, in Central Nervous System, Cell Line, Tumor (PMID 21710981)
- the compound results in decreased cell population proliferation, in Skin, Cell Line, Tumor (PMID 21710981)
- the compound results in decreased cell population proliferation, in Ovary, Cell Line, Tumor (PMID 21710981)
- the compound results in decreased cell population proliferation, in Kidney, Cell Line, Tumor (PMID 21710981)
- the compound results in decreased cell population proliferation, in Prostate, Cell Line, Tumor (PMID 21710981)

Compound: indimitecan (MeSH C578795)
